SMAD1
Organism: Homo sapiens

Complexes listed under this subunit:
- SMAD1 x2, LEMD3 x2 [PDB; PDB:5zok]
- YAP1, SMAD1 [PDB; PDB:2law, PDB:2lay, PDB:2lax]
- SMAD1, SMURF1 [PDB; PDB:2laz, PDB:2lb0, PDB:2lb1]
- Nkx3.2-SMAD1 complex: SMAD9, NKX3-2, SMAD1, SMAD5 [Compleat; PMID 14612411]
- Ecsit complex (Ecsit2-Smad1): SMAD9, SMAD1, SMAD5, ECSIT [Compleat; PMID 14633973]
- SMAD1 homotrimer: SMAD1 x3 [ComplexPortal, PDB; PMID 12923550, 8061611, 4065410, 16322555, 14755292; PDB:1KHU, PDB:1khu]